Organism: Homo sapiens
Source: CollecTRI2 (part 6 of 6)
Regulator class: DNA-binding transcription factor
Content: signed links from curated resources and from text mining of abstracts (ExTRI2); counts in brackets are statements of an increase or a decrease

Repressed targets, continued:
- TYMP (thymidine phosphorylase): ExTRI2; PMID 15041737, 10469391
- PIM1: ExTRI2; PMID 27167190
- PDE4D: ExTRI2; PMID 27383270
- RPL31: ExTRI2; PMID 25285958
- XRCC4: ExTRI2; PMID 19064702
- PTPN6: ExTRI2 (0 up, 4 down); PMID 23948750, 30594749
- CS: ExTRI2; PMID 10327058
- LRP1 (LDL receptor related protein 1): ExTRI2, GOA, NTNU Curated (2 up, 7 down); PMID 21344396, 30089260, 36703790, 36612285
- SMAD4 (SMAD family member 4): ExTRI2 (3 up, 2 down); PMID 23047509, 30598263, 35373505, 29330617, 28105142, 29867024
- MGMT: ExTRI2, TRRUST, SIGNOR, GEREDB, NTNU Curated, DoRothEA_A (10 up, 47 down); PMID 17564708, 19846904, 20525765, 19056673, 19531487, 17234766, 8616846, 9780001 and 28 more
- LRPPRC: ExTRI2; PMID 35484333
- GZMB: ExTRI2 (1 up, 1 down); PMID 16998881, 27687306
- RALBP1 (ralA binding protein 1): ExTRI2 (0 up, 2 down); PMID 21411502
- NR1I2: ExTRI2 (0 up, 4 down); PMID 23536728, 33570057
- NEK6: ExTRI2 (0 up, 3 down); PMID 21099361, 21539811, 23416273
- HMGA2: ExTRI2 (2 up, 3 down); PMID 30755600, 21456046, 37851521, 17554199
- IRS1: ExTRI2; PMID 9492043
- BCAR1: ExTRI2; PMID 33144694
- SPI1 (Spi-1 proto-oncogene): ExTRI2; PMID 25750172
- IL4I1: ExTRI2; PMID 30419821, 37986881
- AKNA (AT-hook transcription factor): ExTRI2 (1 up, 1 down); PMID 30562965, 22027695
- UCA1: ExTRI2; PMID 27167190
- CAPN12 (calpain 12): ExTRI2; PMID 26540407
- HDAC1: ExTRI2 (0 up, 6 down); PMID 18555750, 37131894, 21482545, 31226417, 36093567
- NCOA3: ExTRI2; PMID 32987137
- ENTPD5: ExTRI2; PMID 28401189, 37563605
- HUWE1: ExTRI2; PMID 22754359
- IFITM3: ExTRI2 (1 up, 1 down); PMID 33108395, 29904383
- TTK: ExTRI2, GEREDB (0 up, 2 down); PMID 17981789, 17388661, 36829176
- IER3: ExTRI2, HTRI, TRRUST, GEREDB, NTNU Curated, DoRothEA_A (2 up, 2 down); PMID 12360408, 11844788, 9781666
- DEF6: ExTRI2; PMID 22888789
- MAD1L1 (mitotic arrest deficient 1 like 1): ExTRI2, TRRUST, TFactS, DoRothEA_A (0 up, 7 down); PMID 12876282, 23093575
- PHGDH: ExTRI2 (0 up, 4 down); PMID 25404730, 37326803, 35667517
- MMP13: ExTRI2, NTNU Curated (2 up, 6 down); PMID 10753945, 11850838, 17786186, 32705171, 24658133, 27571409
- TUBB3: ExTRI2; PMID 32585672
- POLE: ExTRI2; PMID 35649380
- CD24: ExTRI2; PMID 37006141
- AURKA: ExTRI2, NTNU Curated (5 up, 28 down); PMID 22894933, 22790872, 28884479, 21216229, 25512615, 22157150, 19550118, 18084130 and 11 more
- SSTR2: ExTRI2, TRRUST, TFactS, DoRothEA_A (0 up, 2 down); PMID 14695784, 30400059
- COPS6: ExTRI2; PMID 37095198
- PIAS3: TRRUST, TFactS, DoRothEA_A (0 up, 2 down); PMID 11877452
- ITGA6: ExTRI2; PMID 28656629
- BCL2: ExTRI2, TRRUST, TFactS, GOA, SIGNOR, NTNU Curated, DoRothEA_A (117 up, 190 down); PMID 11313951, 17693666, 19411072, 20428827, 9000137, 21859835, 10329733, 24814047 and 373 more
- CD44: ExTRI2, GEREDB, NTNU Curated (2 up, 21 down); PMID 20878064, 18614011, 24009708, 28093285, 35475886, 35071232, 23031740, 29343849 and 11 more
- PTPA: ExTRI2, TRRUST, TFactS, GEREDB, DoRothEA_A (1 up, 10 down); PMID 10787423, 18519674
- GSTA1: ExTRI2, GEREDB (0 up, 2 down); PMID 17077087
- ATOX1: ExTRI2 (0 up, 4 down); PMID 38127999, 24445997
- E2F5: ExTRI2, GEREDB (1 up, 3 down); PMID 10619603, 24662829, 17982488
- NELFE: ExTRI2; PMID 20190802
- ETS1: ExTRI2, GEREDB (0 up, 6 down); PMID 14586398, 33143299, 8957074, 24857950
- CTNNB1: ExTRI2, TRRUST, TFactS, GEREDB, NTNU Curated, DoRothEA_A (8 up, 40 down); PMID 19411072, 11564862, 20729811, 21691299, 24736394, 15139049, 15064706, 18372914 and 32 more
- NFYC: ExTRI2; PMID 33271832
- CD46: ExTRI2 (1 up, 1 down); PMID 30530776
- ENAH: GEREDB; PMID 21109929
- CPT1C (carnitine palmitoyltransferase 1C): ExTRI2 (0 up, 2 down); PMID 35936710
- LASP1: ExTRI2, NTNU Curated (0 up, 7 down); PMID 19155088, 19597154, 20461080
- MTOR: ExTRI2 (5 up, 19 down); PMID 31148231, 29396411, 34298826, 15928081, 23887651, 27236003, 30370860, 34907345 and 20 more
- PNO1: ExTRI2; PMID 36625087
- MIR1228 (microRNA 1228): ExTRI2 (0 up, 2 down); PMID 25422913
- SERPINA1: ExTRI2 (0 up, 3 down); PMID 28368395
- SLTM: ExTRI2 (4 up, 7 down); PMID 21831840, 35445204, 20534479, 27775073, 27149990, 19084536, 16585167, 20145172 and 1 more
- LMNB1: ExTRI2 (0 up, 2 down); PMID 36461070, 22496421, 28985345
- LINC01140: ExTRI2 (0 up, 3 down); PMID 31748847
- CIDEB: ExTRI2; PMID 26540407
- PGAM1: ExTRI2 (0 up, 3 down); PMID 23653202, 36794620, 23153533
- ZYG11A: ExTRI2 (1 up, 1 down); PMID 31320996
- ALDH1A2: ExTRI2 (1 up, 1 down); PMID 28693226, 27110126
- PDCD6: ExTRI2; PMID 22712728, 33289235
- RAMP3: ExTRI2; PMID 29882679
- RECQL4: ExTRI2, TRRUST, GEREDB, NTNU Curated (1 up, 8 down); PMID 15674334
- SENP1: ExTRI2 (0 up, 2 down); PMID 18616636
- PARK7: ExTRI2 (1 up, 4 down); PMID 21725356, 18438429, 36967569
- LONP1: ExTRI2; PMID 30038898
- BANP: ExTRI2 (2 up, 1 down); PMID 17668048, 27934984, 18981184, 12494467
- CD19: ExTRI2 (1 up, 3 down); PMID 19567674, 29809305
- RRM1: ExTRI2, TFactS, DoRothEA_A (2 up, 2 down); PMID 15843459, 28507282, 35074928
- MDC1: ExTRI2 (1 up, 1 down); PMID 28397142, 17535811
- RPS14: ExTRI2; PMID 21322779
- POLQ: ExTRI2 (0 up, 2 down); PMID 35972384, 29872499
- TSPAN8: ExTRI2 (0 up, 2 down); PMID 28368391
- SFTPC: ExTRI2 (0 up, 2 down); PMID 28385810
- DKK2: ExTRI2; PMID 33997693
- RARB: ExTRI2 (0 up, 2 down); PMID 26173416, 9815762
- RAC1: ExTRI2 (1 up, 7 down); PMID 36923886, 28947497, 26751560, 28869598, 20179179, 33747489
- KIN: ExTRI2 (1 up, 1 down); PMID 9092924, 11604067
- SLC2A12: ExTRI2, NTNU Curated (0 up, 2 down); PMID 21862591
- TMPOP2: ExTRI2; PMID 30728257
- AK6 (adenylate kinase 6): ExTRI2 (1 up, 1 down); PMID 19177004, 12963997, 26510776
- MIR10B: ExTRI2 (1 up, 2 down); PMID 33613721, 24256616
- POU3F2: ExTRI2; PMID 30029680
- PROM1: ExTRI2 (5 up, 5 down); PMID 26539911, 29928431, 17388661, 22899882
- KRT19: ExTRI2, GEREDB (0 up, 3 down); PMID 7515894
- SNORD17: ExTRI2; PMID 35034103
- APP: ExTRI2, NTNU Curated (1 up, 2 down); PMID 19049493, 25096614, 33958632
- MCL1: ExTRI2, TRRUST, GEREDB (4 up, 23 down); PMID 19411072, 18208354, 19946262, 24413150, 23864164, 28435526, 22537194, 18601905 and 16 more
- TFAP4: ExTRI2 (1 up, 1 down); PMID 24285725

Targets with no sign in the literature, given a positive sign by the database's default rules (548):
- CLDN20: HTRI; PMID 17404570
- NOLC1: ExTRI2; PMID 21642980
- SLC28A3: ExTRI2; PMID 30778771
- RHOBTB2 (Rho related BTB domain containing 2): ExTRI2; PMID 23817466
- STAC: ExTRI2; PMID 15574883
- SLC4A4: NTNU Curated; PMID 22243239
- COX7A2L: HTRI; PMID 16980608
- EPS8L2: ExTRI2; PMID 15940259
- HAGH: ExTRI2; PMID 24646254, 16831876
- ATF7: HTRI; PMID 16980608
- LRIG1 (leucine rich repeats and immunoglobulin like domains 1): ExTRI2; PMID 18976801
- IFIT3: ExTRI2; PMID 32032660
- SIK1: ExTRI2; PMID 19724060
- CLEC2D: ExTRI2; PMID 27581076
- MIR6796: ExTRI2; PMID 37978168
- FBP1: ExTRI2; PMID 33791017
- SMTN: ExTRI2; PMID 11402317
- CCDC69: ExTRI2; PMID 34745226
- RNF146: ExTRI2; PMID 37555915
- SYNJ2BP (synaptojanin 2 binding protein): ExTRI2; PMID 36012294
- GC: TRRUST; PMID 8642300
- CCS (copper chaperone for superoxide dismutase): ExTRI2; PMID 38187458
- STOM (stomatin): ExTRI2; PMID 28803777
- TSLP: ExTRI2; PMID 28655470
- ARID3B: ExTRI2; PMID 23817466, 26519881
- ALOX12: ExTRI2; PMID 10485482
- MYO1E: ExTRI2; PMID 17982676
- EMILIN2: ExTRI2; PMID 35588228
- TAF9B (TATA-box binding protein associated factor 9b): ExTRI2; PMID 26061048
- NINJ1: ExTRI2, DoRothEA_A; PMID 32353975, 11402317
- PPP2R2B: ExTRI2; PMID 24093668
- CRMP1: ExTRI2; PMID 30384260
- PLXNA1: ExTRI2; PMID 21636549
- ITFG1: HTRI; PMID 16980608
- MYH9: ExTRI2; PMID 31754475
- ANKRD1: TRRUST; PMID 20599664
- ZFP37: HTRI; PMID 16980608
- AUP1: ExTRI2; PMID 37029364
- THBS2: ExTRI2; PMID 9249061
- NBAT1: ExTRI2; PMID 33372039
- REXO4: HTRI; PMID 16980608
- L3MBTL1: ExTRI2; PMID 20870725
- DCD: ExTRI2; PMID 27906186
- ST14: ExTRI2; PMID 26183718
- PLCG1: ExTRI2; PMID 7682059
- PEAR1 (platelet endothelial aggregation receptor 1): ExTRI2; PMID 35390065
- DNAJB1 (DnaJ heat shock protein family (Hsp40) member B1): ExTRI2; PMID 30118500
- FGFR3: ExTRI2; PMID 20298673, 19702643, 28229968
- PVR: ExTRI2; PMID 33303573
- TICRR: ExTRI2; PMID 28439015
- NEDD1: GEREDB; PMID 19243593
- NF1: ExTRI2; PMID 34944094
- NEDD9: ExTRI2; PMID 26011298
- RPL10A (ribosomal protein L10a): ExTRI2; PMID 9223668
- WBP11: ExTRI2; PMID 38073323
- SHARPIN (SHANK associated RH domain interactor): ExTRI2; PMID 28063307
- SLC25A1: ExTRI2; PMID 24681808
- FUS: TRRUST; PMID 12364590
- ZBTB2: ExTRI2; PMID 19380588
- LYPD1: ExTRI2; PMID 16413018
- NPY5R: ExTRI2; PMID 24681953
- MIR184 (microRNA 184): ExTRI2; PMID 27083050
- FOXC1: ExTRI2; PMID 24093668
- RHOQ: ExTRI2; PMID 36843983
- CRY1: ExTRI2; PMID 37107301
- DMP1: ExTRI2; PMID 26802432
- SP6: ExTRI2; PMID 2834865
- TXNIP: ExTRI2; PMID 30414976
- CDKN2D: ExTRI2; PMID 24014029
- CEBPB: ExTRI2; PMID 16721047
- PCAT2: ExTRI2; PMID 36167417
- ABI3BP: GEREDB; PMID 19994723
- POLL: ExTRI2, GEREDB; PMID 12509270, 15202001
- CSPG4: ExTRI2; PMID 35280756, 27425618
- KMT2C: ExTRI2; PMID 34944094
- LDB3 (LIM domain binding 3): ExTRI2; PMID 24647531
- HSD17B6: ExTRI2; PMID 15126337
- MPZL2: ExTRI2; PMID 26930581
- ATG7: ExTRI2; PMID 27829861
- MIR16-1: ExTRI2; PMID 19626115
- DMRTA2: ExTRI2; PMID 33427498
- RANBP17: ExTRI2; PMID 35850701
- PABPN1: ExTRI2; PMID 32243883
- MIR151A: ExTRI2; PMID 24256616
- PTPN14: ExTRI2; PMID 29017051
- RPS10 (ribosomal protein S10): ExTRI2; PMID 14583461
- NTHL1: TFactS
- TIMP4: ExTRI2; PMID 33427498
- ZNF398: ExTRI2; PMID 35995868
- RFX7: ExTRI2; PMID 34907345
- SCGB1D2: TFactS
- RPS26: ExTRI2; PMID 34035499
- PLPP2: ExTRI2; PMID 19139135
- CLDN6 (claudin 6): ExTRI2; PMID 29116019
- DHH: ExTRI2; PMID 23670255
- AGRP: ExTRI2; PMID 23056530
- NUAK2: ExTRI2; PMID 34348766
- CYP2E1: ExTRI2; PMID 24207099
- SMURF1: ExTRI2; PMID 16917513
- FOSB: ExTRI2; PMID 30228980
- MED1: ExTRI2; PMID 15848166, 9444950
- ANTXR1: TRRUST, TFactS, DoRothEA_A; PMID 11711532
- DHCR7: ExTRI2; PMID 7207476
- CLIC1: ExTRI2; PMID 32905514
- ACAD11: ExTRI2; PMID 25704813
- PLD3: ExTRI2; PMID 37978168, 35255936
- ADARB1: TFactS
- BAD (BCL2 associated agonist of cell death): ExTRI2; PMID 35035907
- BCKDHA: ExTRI2; PMID 17278190
- IBSP (integrin binding sialoprotein): ExTRI2; PMID 28777372
- RPS7: ExTRI2; PMID 23671674
- NR1D2: ExTRI2; PMID 37107301
- HOXA13: ExTRI2; PMID 31697875, 33896818
- MITD1: ExTRI2; PMID 38144919
- FIS1: ExTRI2; PMID 27581076
- PPM1J: DoRothEA_A; PMID 18431400, 21394211
- KRT20: ExTRI2; PMID 23373237
- RASSF2: ExTRI2; PMID 34745226
- FBXO22: ExTRI2; PMID 18922183, 32793396
- P2RX7: ExTRI2; PMID 34981331
- ENTPD4: ExTRI2; PMID 37563605
- ITGA3: ExTRI2; PMID 15361520
- DGKZ: ExTRI2; PMID 18922183
- LAYN: ExTRI2; PMID 21740549
- HOXA10 (homeobox A10): ExTRI2; PMID 29085469
- MCM3: ExTRI2; PMID 35716648
- PDGFA: ExTRI2; PMID 27847434
- ALCAM (activated leukocyte cell adhesion molecule): ExTRI2; PMID 33673439
- EPHX1: ExTRI2; PMID 10728706
- JAG2: HTRI; PMID 16980608
- APOBEC3G: ExTRI2; PMID 38069117
- BOLA2B: ExTRI2; PMID 36923798
- AGO2: ExTRI2; PMID 26701625
- MDFI: ExTRI2; PMID 26183718
- TCF12: ExTRI2; PMID 33664574
- MGA: HTRI; PMID 16980608
- FAT1: ExTRI2; PMID 29970484
- TSR2: ExTRI2; PMID 37834388
- KAT6B: ExTRI2; PMID 27709814
- APRT: ExTRI2; PMID 11906841
- LINC01605: ExTRI2; PMID 37762037
- MX1: ExTRI2; PMID 21597279
- BMAL1: ExTRI2; PMID 37107301
- ARHGDIA: ExTRI2; PMID 23406297
- PAK3 (p21 (RAC1) activated kinase 3): ExTRI2; PMID 20616055
- RABGGTA: DoRothEA_A
- CTSC: ExTRI2; PMID 35667517
- MTF2: ExTRI2; PMID 26494712
- DLEC1: ExTRI2; PMID 29290793
- FBP2: ExTRI2; PMID 33791017
- PCDH9: ExTRI2; PMID 28693226
- CGNL1: ExTRI2; PMID 33427498
- GALNT5: ExTRI2; PMID 31283009
- RPS19BP1: ExTRI2; PMID 17964266
- DTWD1: ExTRI2; PMID 25973305
- NR4A2: ExTRI2; PMID 23517088
- RCC2: ExTRI2; PMID 28869598
- GAD2: ExTRI2; PMID 32807076
- ZBTB16: ExTRI2; PMID 19845468
- SERBP1: ExTRI2; PMID 18836029
- MIR134: ExTRI2; PMID 25123132
- IHH: ExTRI2; PMID 23670255
- PHPT1: ExTRI2; PMID 35681629
- CLEC3B (C-type lectin domain family 3 member B): ExTRI2; PMID 35500520
- VPS13B: HTRI; PMID 16980608
- ADH4: ExTRI2; PMID 36419756
- BARD1: ExTRI2; PMID 26022179
- PCM1: ExTRI2; PMID 23598415
- RBBP5: ExTRI2; PMID 25023704
- CDC42BPA: ExTRI2; PMID 17344417
- NBL1: ExTRI2; PMID 12150978
- TCEAL1: HTRI, TRRUST, DoRothEA_A; PMID 16061257, 20421190
- TMPRSS2: ExTRI2; PMID 32967703
- KANK3: ExTRI2; PMID 25961455
- UBXN8: ExTRI2; PMID 24362074
- TAS2R64P: ExTRI2; PMID 20160459
- TIMP2: ExTRI2; PMID 22262409, 26245666
- RPS19: ExTRI2; PMID 22272377
- ATXN10: ExTRI2; PMID 21740549
- HNRNPR: HTRI; PMID 16980608
- ADGRB2: DoRothEA_A; PMID 21394211
- LDLR: ExTRI2; PMID 22381680
- MIR141 (microRNA 141): ExTRI2; PMID 24798859
- SKP1: ExTRI2; PMID 15510008
- HOTAIRM1: ExTRI2; PMID 36243404
- SGPP1: ExTRI2, TFactS; PMID 36843983
- USP25: ExTRI2; PMID 37480689, 27719642
- BTC (betacellulin): ExTRI2; PMID 24762440
- CLEC10A: ExTRI2; PMID 35867400
- AGTR1: ExTRI2; PMID 30537127, 25186767
- TOB1: ExTRI2; PMID 17234770
- NPY1R: ExTRI2; PMID 24681953
- NCKAP1: ExTRI2; PMID 31068575
- EPB41L4A: ExTRI2; PMID 30796006
- GAPDH: ExTRI2; PMID 22189680, 25859407, 34332079
- MYH14: ExTRI2; PMID 31480541
- GPHRB: HTRI; PMID 16980608
- BRAF: ExTRI2; PMID 31822380
- BCCIP: ExTRI2; PMID 25487856
- RASAL1: ExTRI2; PMID 18992247
- ZNHIT1: ExTRI2; PMID 17700068
- DMTF1: ExTRI2; PMID 18319335
- CCNH: ExTRI2; PMID 11327730
- PDE4C: ExTRI2; PMID 23817466
- RPS6KA6: ExTRI2; PMID 19584160
- VWCE: ExTRI2; PMID 31237816
- GPX3: ExTRI2; PMID 21995449
- UIMC1 (ubiquitin interaction motif containing 1): ExTRI2, GEREDB; PMID 19433585
- MIF: ExTRI2; PMID 11161003
- SPRY2: ExTRI2; PMID 35260928
- LPL: ExTRI2; PMID 34591432
- OTOP2: ExTRI2; PMID 30652071
- HGS: ExTRI2; PMID 27312428
- SNHG3: ExTRI2; PMID 36148010
- GIP: ExTRI2; PMID 10962554
- ARNT2: ExTRI2; PMID 23817466
- PTP4A2: HTRI; PMID 16980608
- CPEB2: ExTRI2; PMID 34362680
- PATZ1: ExTRI2; PMID 33598459
- TLR4: ExTRI2; PMID 26063617, 33476981
- ABCB4: ExTRI2; PMID 9380755, 8241511
- SYVN1: HTRI; PMID 16980608
- TOPBP1 (DNA topoisomerase II binding protein 1): ExTRI2; PMID 28439015
- KRT15: ExTRI2, NTNU Curated; PMID 23518503
- CTSK: GEREDB; PMID 17210673
- NEO1: ExTRI2; PMID 17711579
- RACK1: HTRI; PMID 16980608
- HNRNPUL1: HTRI, DoRothEA_A; PMID 16980608
- RIF1: ExTRI2; PMID 35472331
- B2M: GEREDB; PMID 2523411
- EIF3B (eukaryotic translation initiation factor 3 subunit B): HTRI; PMID 16980608
- TRIML2: ExTRI2; PMID 25256710
- LIMK2: ExTRI2; PMID 21079653, 20190821
- ANGPTL4: ExTRI2; PMID 37649607
- GRN: ExTRI2; PMID 16685387
- ELL: ExTRI2; PMID 10358050
- MAP3K1: ExTRI2; PMID 26018553, 26116417
- TRAF1: ExTRI2; PMID 17039268
- IRF6: ExTRI2; PMID 30089163
- ONECUT2: ExTRI2; PMID 33427498
- IL18: ExTRI2; PMID 37877723
- ASCC3: HTRI, DoRothEA_A; PMID 16980608
- ADAMTS13: ExTRI2; PMID 38177376
- PLG: ExTRI2; PMID 7479001
- PEA15: ExTRI2; PMID 26470725
- TTF1: ExTRI2; PMID 36253711
- DLX3: ExTRI2; PMID 26522723
- ZNF185: ExTRI2; PMID 30446632
- WTAP: ExTRI2; PMID 32398949
- GDNF: ExTRI2; PMID 23518503
- EOMES: ExTRI2, TFactS; PMID 24149102
- CUX1: ExTRI2; PMID 22887079
- CADM1: ExTRI2; PMID 25845528
- PRLR: ExTRI2; PMID 34902987
- ACO1: ExTRI2; PMID 8640724
- PYGL: ExTRI2; PMID 23817466
- UBA3: HTRI; PMID 16980608
- BMP4: GEREDB; PMID 15994055
- ASH2L: ExTRI2; PMID 25023704
- PHF1: ExTRI2; PMID 26494712
- UBE2T: ExTRI2; PMID 33180631
- ACTN4: ExTRI2; PMID 31399951
- INHA: ExTRI2; PMID 15121773
- MIR466: ExTRI2; PMID 31185143
- ATG5: ExTRI2; PMID 27829861
- VCAM1: ExTRI2; PMID 37892435
- UCP1: ExTRI2; PMID 34895148
- VEGFC: ExTRI2; PMID 24681953
- CTHRC1: ExTRI2; PMID 28303973
- MEIS1: ExTRI2; PMID 25186767
- PPARA: ExTRI2; PMID 12002526
- PDCD1: ExTRI2; PMID 29707124, 30266108, 35719104
- EEF2: ExTRI2; PMID 12891704
- ITGA9: ExTRI2; PMID 25466287
- DNMT3B: ExTRI2; PMID 34728570
- VSTM2A: ExTRI2; PMID 36377597
- FBXW8: ExTRI2; PMID 32085439
- GHR (growth hormone receptor): DoRothEA_A
- PRIMA1: ExTRI2; PMID 23545415
- STAMBPL1: ExTRI2; PMID 32636467
- PDCD11: ExTRI2; PMID 38062028
- ANXA3: ExTRI2; PMID 23696801
- CTNND1: ExTRI2; PMID 9514935
- MIRLET7A2: ExTRI2; PMID 21365266
- ARL6: ExTRI2; PMID 38169538
- TBC1D31: DoRothEA_A
- RAD51B: ExTRI2, TRRUST, GEREDB, DoRothEA_A; PMID 9878257
- AQP1: TFactS
- CRP: ExTRI2; PMID 30838022
- GTF2H3: ExTRI2; PMID 9707505
- CTCF (CCCTC-binding factor): ExTRI2; PMID 32688344
- TRDMT1: HTRI; PMID 16980608
- JUNB: ExTRI2; PMID 1409626
- RPN1: ExTRI2; PMID 34745226
- IFIT1: ExTRI2; PMID 32032660
- CIC: ExTRI2; PMID 24681808
- TIFAB: ExTRI2; PMID 32101751
- MIR638: ExTRI2; PMID 25088422
- LINC00324: ExTRI2; PMID 37480565
- PHF19: ExTRI2; PMID 26494712
- ADGRL2: ExTRI2; PMID 23817466
- CDS1 (CDP-diacylglycerol synthase 1): ExTRI2; PMID 10531348
- STAT5B: ExTRI2; PMID 34195018
- CKAP5: ExTRI2; PMID 23598415
- DNAJA1: ExTRI2; PMID 26081755, 16818651
- GAS5: ExTRI2; PMID 24583225, 24926850
- SEMA5A: ExTRI2; PMID 29464045
- NR5A2: ExTRI2; PMID 34277436
- KDM5A: ExTRI2; PMID 30388705
- DNM2 (dynamin 2): ExTRI2; PMID 25088422
- NEUROD4: ExTRI2; PMID 21899604
- SOS1: ExTRI2; PMID 25469565
- SSRP1: ExTRI2; PMID 19041683
- CCL3: ExTRI2; PMID 14508117
- FAIM: ExTRI2; PMID 22719951
- IL32: ExTRI2; PMID 27709814
- CDH13: DoRothEA_A
- WNT2: ExTRI2; PMID 14533014
- MCMBP: ExTRI2; PMID 35438632
- BMP2: GEREDB; PMID 15994055
- MTA2: ExTRI2; PMID 11099047
- WDR5 (WD repeat domain 5): ExTRI2; PMID 25023704
- TCF19: ExTRI2; PMID 34369624
- ACSL5: ExTRI2; PMID 24770931
- TFDP1: ExTRI2, GEREDB; PMID 9556576, 8816502
- PPIA: ExTRI2; PMID 21309470
- CALM2: ExTRI2; PMID 15225611
- E4F1: GEREDB; PMID 10644996
- TMEM33: HTRI; PMID 16980608
- SGK2: ExTRI2; PMID 20616055
- YY1: ExTRI2; PMID 16918502, 30755813
- AIMP2: ExTRI2; PMID 32448505, 18695251
- ITCH: ExTRI2; PMID 21935352
- RFX1 (regulatory factor X1): ExTRI2; PMID 29085469
- UPK2: ExTRI2; PMID 11360181
- H3C1: HTRI; PMID 16980608
- NHEJ1 (non-homologous end joining factor 1): ExTRI2; PMID 27471552
- MATN3: ExTRI2; PMID 23873310
- RNF8: ExTRI2; PMID 33262834
- PIK3CD-AS2 (PIK3CD antisense RNA 2): ExTRI2; PMID 32165621
- KCTD1: ExTRI2; PMID 26081755
- AOPEP: ExTRI2; PMID 11070793
- ATOSB: HTRI; PMID 16980608
- SHH: ExTRI2; PMID 23670255, 23835706
- CABLES1: TRRUST, TFactS, DoRothEA_A; PMID 11706030
- SEL1L: ExTRI2; PMID 16917513, 21935352
- PRPF40A: ExTRI2; PMID 23817466
- TADA3: ExTRI2; PMID 18256148
- KBTBD7: HTRI; PMID 16980608
- SLC43A2: ExTRI2; PMID 36323249
- ZNF215: HTRI; PMID 16980608
- NKX2-3: ExTRI2; PMID 33427498
- RPH3AL (rabphilin 3A like (without C2 domains)): HTRI; PMID 16980608
- PRKCZ: ExTRI2; PMID 28518146
- JAG1: ExTRI2; PMID 33322916
- RIPK3 (receptor interacting serine/threonine kinase 3): ExTRI2; PMID 25939952
- PPP1CA: ExTRI2; PMID 21935352, 26253838
- PLCB4 (phospholipase C beta 4): ExTRI2; PMID 35255936
- SATB1: ExTRI2; PMID 24260116
- TACC3: ExTRI2; PMID 23598415
- UBE2L3: DoRothEA_A
- PLPP1: ExTRI2; PMID 17169329
- PIK3R3: ExTRI2; PMID 24632606
- ACBD4: ExTRI2; PMID 23284922
- PCCB: ExTRI2; PMID 35930865
- SMC4: ExTRI2; PMID 19151587
- TEAD1: ExTRI2; PMID 36385665
- FRMD5: ExTRI2, TRRUST, DoRothEA_A; PMID 19139068
- ARHGEF7 (Rho guanine nucleotide exchange factor 7): TFactS
- KCNH2: ExTRI2; PMID 25719829
- NPC1L1: ExTRI2; PMID 34606635
- CLMN: ExTRI2; PMID 23817466
- RB1CC1: TFactS
- DDX53: ExTRI2; PMID 26912082
- EPO: ExTRI2; PMID 28547957
- BCL2L2: ExTRI2; PMID 19124064, 27719642
- MUC4: ExTRI2; PMID 16700662
- HDAC2: ExTRI2, GEREDB; PMID 20190809
- BEX4: ExTRI2; PMID 33217815
- NHLH2: ExTRI2, DoRothEA_A; PMID 21394211, 11402317
- SCO1: ExTRI2; PMID 29114996, 32219749, 27176636
- MIR211: ExTRI2; PMID 23558749
- RAN: ExTRI2; PMID 27342505
- USP48: ExTRI2; PMID 35251038
- CMPK1: ExTRI2; PMID 15748292
- SDC1: ExTRI2; PMID 36078037
- PCDH7: ExTRI2; PMID 36477655
- PHLDB3 (pleckstrin homology like domain family B member 3): ExTRI2; PMID 28008906
- SIDT1: ExTRI2; PMID 10467415
- NIN: ExTRI2; PMID 23598415
- RBSN: ExTRI2; PMID 17982676
- GLIPR1L2: ExTRI2; PMID 16714093, 20978342
- SAMD4B: ExTRI2; PMID 20510020
- ATG3: ExTRI2; PMID 30867818
- SHKBP1: ExTRI2; PMID 20980256, 11152963
- STARD4: ExTRI2; PMID 20126301
- DUOXA1: NTNU Curated; PMID 21362455
- PCBP1: ExTRI2; PMID 33833992
- MXD1: ExTRI2; PMID 22028823
- PLOD1 (procollagen-lysine,2-oxoglutarate 5-dioxygenase 1): ExTRI2; PMID 35330878
- MIR1273F: ExTRI2; PMID 33612481
- ING3: ExTRI2; PMID 12545155
- DAO: ExTRI2; PMID 27545311
- RACGAP1: ExTRI2; PMID 25255445
- RBFOX2: ExTRI2; PMID 35127712
- TOR1AIP1: HTRI; PMID 16980608
- OIT3: ExTRI2; PMID 25824785
- CETN1: ExTRI2; PMID 10094470
- ZBTB7A: ExTRI2; PMID 37011832, 20957096
- RGS16: ExTRI2; PMID 25568667
- TP53RK: ExTRI2; PMID 16600182
- FBLN1: DoRothEA_A
- WDR62: ExTRI2; PMID 34306258
- IRAK2 (interleukin 1 receptor associated kinase 2): ExTRI2; PMID 17039268
- OSBP: ExTRI2; PMID 20126301
- UBTD1: ExTRI2; PMID 25382750
- TGFBR1: ExTRI2; PMID 28289072
- TCTN1: ExTRI2; PMID 25304031
- CENPM: ExTRI2; PMID 31703591
- STRAP: ExTRI2; PMID 32527012
- CSNK2B: ExTRI2; PMID 10453945
- TBP: ExTRI2, GEREDB; PMID 8405994, 7559631, 8395834, 8497252
- HSPA8: ExTRI2; PMID 22028823
- PLA2G6: ExTRI2; PMID 34859139
- ADAMTS9: ExTRI2; PMID 30312658
- RECK: ExTRI2; PMID 35260928
- RET: ExTRI2; PMID 11641774, 36194647
- NTSR1: ExTRI2; PMID 16619032
- PHF6: ExTRI2; PMID 34944094
- PIWIL1: ExTRI2; PMID 38036929
- IL18BP: ExTRI2; PMID 33469515
- TP53INP2: ExTRI2; PMID 25562686, 33636337
- BRMS1L (BRMS1 like transcriptional repressor): ExTRI2; PMID 29030916
- SLC25A27: ExTRI2; PMID 21621926
- TCF7: ExTRI2; PMID 31595984, 22111711
- FGF9 (fibroblast growth factor 9): ExTRI2; PMID 16700662
- GATA6: ExTRI2; PMID 24762440
- AQP8: ExTRI2; PMID 29472315
- TUSC7: ExTRI2; PMID 25765901
- FGF1: ExTRI2; PMID 29048426
- TRAF3: ExTRI2; PMID 31320741
- TSG101: ExTRI2; PMID 11212237
- CCR7: ExTRI2; PMID 16786131
- ARL17A: HTRI; PMID 16980608
- ARID1B: ExTRI2; PMID 34944094
- TLR5: ExTRI2; PMID 23518503
- GATA2: ExTRI2; PMID 34592889
- LRRC17: ExTRI2; PMID 32988884
- EHF: ExTRI2; PMID 29085469
- CLOCK: ExTRI2; PMID 37107301, 30026846
- TGFB3: ExTRI2; PMID 11454082
- MRPL12: ExTRI2; PMID 35691378
- CANX: ExTRI2; PMID 37563605
- PARD6B (par-6 family cell polarity regulator beta): ExTRI2; PMID 23817466
- DFFB: ExTRI2; PMID 6808337
- LINC00963: ExTRI2; PMID 33550958
- EDN2 (endothelin 2): DoRothEA_A; PMID 18431400, 21394211
- DDX4: ExTRI2; PMID 19845468
- HLA-A: GEREDB; PMID 12857899, 15501971
- RTKN: ExTRI2; PMID 30774435
- MTHFR: ExTRI2; PMID 18498133
- RIOK1: ExTRI2; PMID 37298928
- TNFRSF11B: ExTRI2; PMID 21362334
- BRD2: ExTRI2; PMID 36793283
- ST7-AS1: ExTRI2; PMID 33476649
- APOBEC3F: ExTRI2; PMID 38069117
- DLK1: ExTRI2; PMID 31130693
- NOL3: TFactS
- ERCC3: ExTRI2; PMID 9712551
- IFT80: ExTRI2; PMID 36377597
- TMEM9B: ExTRI2; PMID 21740549
- ERCC5: ExTRI2; PMID 20233728
- ADI1: ExTRI2; PMID 35740505, 29777905
- MPG: ExTRI2; PMID 14555612
- AS3MT: ExTRI2; PMID 36940027
- DTL: ExTRI2; PMID 25186767
- HOXB7 (homeobox B7): ExTRI2; PMID 24853421
- TAF1L: HTRI; PMID 16980608
- MAGED2: ExTRI2; PMID 32085439
- ZNF611 (zinc finger protein 611): HTRI; PMID 16980608
- BIRC8: DoRothEA_A
- DCDC2: ExTRI2; PMID 30312658
- GTF2A2: ExTRI2; PMID 24681953
- PTTG2: ExTRI2; PMID 32824814
- MRPL27: HTRI, DoRothEA_A; PMID 16980608
- CITED2: ExTRI2; PMID 25680620
- LIG1: DoRothEA_A
- SSR2: ExTRI2; PMID 12903435
- PABPC1: ExTRI2; PMID 33080414
- MIR3189: ExTRI2; PMID 25698447
- CYP1A2: ExTRI2; PMID 28245756
- RNF114: ExTRI2; PMID 25313037
- H2BC11: HTRI; PMID 16980608
- MSX1: ExTRI2; PMID 37101223
- OTUD6A: ExTRI2; PMID 29512757
- FBXO11: ExTRI2; PMID 32085439
- DCLRE1C: ExTRI2; PMID 25466287
- CSNK1E: ExTRI2; PMID 11103931, 24947187, 26327509
- RFX3: ExTRI2; PMID 29085469
- EFNA1: ExTRI2; PMID 11641774
- CD34: ExTRI2; PMID 17665654
- PCAT1: ExTRI2; PMID 31903119
- HAUS5: ExTRI2; PMID 36765148
- TCEA3: ExTRI2; PMID 27005522
- PTTG3P: ExTRI2; PMID 32824814
- TRIP13: ExTRI2; PMID 34066132
- CTDSPL2: HTRI; PMID 16980608
- ZSCAN25: HTRI; PMID 16980608
- TPRKB: ExTRI2; PMID 31110156
- SLC29A1 (solute carrier family 29 member 1 (Augustine blood group)): ExTRI2, GEREDB; PMID 12416024
- LYN: ExTRI2; PMID 32013587
- CDA: ExTRI2; PMID 28232385
- CRTC3: HTRI; PMID 16980608
- GRAMD4: ExTRI2; PMID 21127500, 34841685
- SAMMSON: ExTRI2; PMID 34936287
- FOXH1: ExTRI2; PMID 31068365
- DLC1: ExTRI2; PMID 27581076
- GLI2: ExTRI2, TRRUST; PMID 18813803
- HAT1 (histone acetyltransferase 1): ExTRI2; PMID 36093567
- FGFR2 (fibroblast growth factor receptor 2): ExTRI2; PMID 18628575
- BST1: ExTRI2; PMID 9030974
- CDK18: ExTRI2; PMID 16276348
- G3BP2: ExTRI2; PMID 29378906
- BTG1: ExTRI2, DoRothEA_A; PMID 26148235
- IFNLR1: ExTRI2; PMID 20372826
- RCAN2 (regulator of calcineurin 2): ExTRI2; PMID 34348766
- PLCD4: ExTRI2; PMID 35255936
- MCM4: ExTRI2; PMID 25733866
- CDK5RAP3: ExTRI2; PMID 28394357
- IGFBP6: ExTRI2; PMID 16391388
- MLH3: ExTRI2; PMID 19558638
- SLC31A1: ExTRI2; PMID 26438057
- SETD3 (SET domain containing 3, actin N3(tau)-histidine methyltransferase): ExTRI2; PMID 32042016
- QKI (QKI, KH domain containing RNA binding): ExTRI2; PMID 22751500
- CREBBP: ExTRI2; PMID 12569576, 32013587
- SARNP (SAP domain containing ribonucleoprotein): ExTRI2; PMID 38073323
- FBXO32: ExTRI2; PMID 21546904
- SCFD2: HTRI; PMID 16980608
- ARMC9: ExTRI2; PMID 34745226
- GLIPR1L1: ExTRI2; PMID 16714093, 20978342
- BRD4: ExTRI2; PMID 36793283, 35096137
- PRRG1: ExTRI2; PMID 17982676
- GPR55: ExTRI2; PMID 30061636
- SPRR2B: ExTRI2; PMID 33664578
- BIRC7 (baculoviral IAP repeat containing 7): ExTRI2; PMID 33557398
- ZNF750: ExTRI2; PMID 35794688
- POLD2: HTRI; PMID 19861536
- ATG10: ExTRI2; PMID 27829861

Regulator: TP53 (tumor protein p53)
